# cell division inhibitor SulA
KEGG ortholog K13053
Symbol: sulA

## Functional classification
  KEGG Orthology (KO) > Brite Hierarchies > Protein families: genetic information processing > Chromosome and associated proteins
  Chromosome and associated proteins > Prokaryotic type > Chromosome partitioning proteins > Inhibitors of FtsZ assembly

## Genes in model organisms
  Escherichia coli K-12 MG1655: sulA
  Pseudomonas aeruginosa PAO1: PA3008

## Cross-references
  COG: COG5404

## References
  Biran A et al. Microbial genotoxicity bioreporters based on sulA activation. Anal Bioanal Chem 400:3013-24 (2011) PMID:21533638
  Dajkovic A et al. Investigation of regulation of FtsZ assembly by SulA and development of a model for FtsZ polymerization. J Bacteriol 190:2513-26 (2008) PMID:18245292
